# CDP-1L-myo-inositol:1L-myo-inositol 1-phosphate myo-inositolphosphotransferase
KEGG reaction R09670

## Equation
CDP-1L-myo-inositol + 1D-myo-Inositol 3-phosphate <=> CMP + Bis(1L-myo-inositol)-3,1'-phosphate 1-phosphate

## Compounds
* CMP (C00055, C9H14N3O8P)
* 1D-myo-Inositol 3-phosphate (C04006, C6H13O9P)
* CDP-1L-myo-inositol (C19794, C15H25N3O16P2)
* Bis(1L-myo-inositol)-3,1'-phosphate 1-phosphate (C19799, C12H24O17P2)

## Substrate-product pairs
* CMP / CDP-1L-myo-inositol (RC00002)
* 1D-myo-Inositol 3-phosphate / Bis(1L-myo-inositol)-3,1'-phosphate 1-phosphate (RC00078)

## Pathways
* Inositol phosphate metabolism (map00562)
* Metabolic pathways (map01100)

## Enzymes
* CDP-L-myo-inositol myo-inositolphosphotransferase (EC 2.7.8.34)

## Orthologs
* CDP-L-myo-inositol myo-inositolphosphotransferase (dipps, K07291)
* 1L-myo-inositol 1-phosphate cytidylyltransferase / CDP-L-myo-inositol myo-inositolphosphotransferase (K23992)

## Cross-references
* RHEA: 31330
